Type: peptide

Targets:
1. LGR4 [LGR4] (agonist, full agonist, non-selective; pEC50 12.5; human; PMID 21693646)
2. LGR5 [LGR5] (agonist, full agonist, non-selective; pEC50 12.0; human; PMID 21693646)
3. LGR6 [LGR6] (agonist, full agonist, non-selective; human; PMID 21727895, 21693646)

Ligand: R-spondin-2